Epithelial cells
Organism: Homo sapiens
Source: CellTypist, cell subtype

Members (13):
1. ASCL1, CCL19, CDH3, COL17A1, CRIPTO, FOXG1, FOXN1, ISL1, KRT15, KRT17, PAX1, PSMB11, WFDC2